ADD3
Organism: Homo sapiens
Identifier: Q9UEY8
Protein name: Gamma-adducin

Regulation collected from pathway and interaction resources:
PRKCA (Protein kinase C alpha type) inhibits ADD3 [HPRD, HPRD-phos, Kinexus, PhosphoPoint, PhosphoSite, SIGNOR, iPTMnet, phosphoELM; PMID 11895774, 18452278, 18669648, 19651622, 20068231, 20166139, 9607561]
CDK2 (Cyclin-dependent kinase 2) acts on ADD3 [HPRD, NetworKIN, PhosphoSite, iPTMnet, phosphoELM; PMID 17570479]
PRKACA (cAMP-dependent protein kinase catalytic subunit alpha) acts on ADD3 [Kinexus; PMID 9607561]
PRKCB (Protein kinase C beta type) acts on ADD3 [HPRD, NetworKIN, PhosphoSite, phosphoELM; PMID 17570479]
Signalling regulators without a cited paper, each acts on ADD3: CHEK1 [HPRD, PhosphoSite, iPTMnet, phosphoELM]; PRKCD, PRKCE, PRKCG [HPRD, PhosphoSite, phosphoELM]
AR (Androgen receptor) regulates transcription of ADD3 [HTRIdb; PMID 20610535]
FOXP3 (Forkhead box protein P3) regulates transcription of ADD3 [HTRIdb; PMID 20554955]
hsa-miR-145 targets the mRNA of ADD3 [miRTarBase; PMID 23814265]
Phosphorylation at Ser423 by CDK2 [HPRD, PhosphoSite, phosphoELM]
Phosphorylation at Ser661 by PRKCA [HPRD, KEA; PMID 11895774, 18452278, 18669648, 19651622, 20068231, 20166139]
Phosphorylation at Ser693 by PRKCA [HPRD, KEA, PhosphoSite, SIGNOR, phosphoELM; PMID 11895774, 18452278, 18669648, 19651622, 20068231, 20166139, 9607561]; PRKCB [HPRD, KEA, PhosphoSite, phosphoELM; PMID 17570479]; PRKACA [KEA; PMID 9607561]; CHEK1 [HPRD, PhosphoSite, phosphoELM]; PRKCG [HPRD, PhosphoSite, phosphoELM]; PRKCD [HPRD, PhosphoSite, phosphoELM]; PRKCE [HPRD, PhosphoSite, phosphoELM]

Intercellular roles and location: intracellular, plasma membrane
NetPath pathways: Thymic stromal lymphopoietin (TSLP)